syn-pimara-7,15-diene synthase
EC 4.2.3.35
Class: Lyases > Carbon-oxygen lyases > Acting on phosphates
Systematic name: 9alpha-copalyl-diphosphate diphosphate-lyase (9beta-pimara-7,15-diene-forming)
Also called: 9beta-pimara-7,15-diene synthase; OsDTS2; OsKS4

## Reaction
* 9alpha-copalyl diphosphate = 9beta-pimara-7,15-diene + diphosphate

## Reactions in KEGG
* 9alpha-Copalyl diphosphate <=> 9beta-Pimara-7,15-diene + Diphosphate (R09117)

## Substrates
* 9alpha-copalyl diphosphate

## Products
* 9beta-pimara-7,15-diene; diphosphate

## Pathways
* Diterpenoid biosynthesis (map00904)
* Biosynthesis of secondary metabolites (map01110)

## Comment
* This enzyme is a class I terpene synthase [1]. 9beta-Pimara-7,15-diene is a precursor of momilactones A and B, rice diterpenoid phytoalexins that are produced in response to attack (by a pathogen, elicitor or UV irradiation) and are involved in the defense mechanism of the plant. Momilactone B can also act as an allochemical, being constitutively produced in the root of the plant and secreted to the rhizosphere where it suppresses the growth of neighbouring plants and soil microorganisms [1].

## Orthologs
* syn-pimara-7,15-diene synthase (KSL4, DTS2, K14046)

## History
* EC 4.2.3.35 created 2008

## References
* Wilderman PR et al. Identification of syn-pimara-7,15-diene synthase reveals functional clustering of terpene synthases involved in rice phytoalexin/allelochemical biosynthesis. Plant Physiol 135:2098-105 (2004) PMID:15299118
* Otomo K et al. Diterpene cyclases responsible for the biosynthesis of phytoalexins, momilactones A, B, and oryzalexins A-F in rice. Biosci Biotechnol Biochem 68:2001-6 (2004) PMID:15388982
